Data on one enzyme class from the literature (BRENDA) (part 2 of 13)
Reaction: Endohydrolysis of RNA in RNA/DNA hybrids. Three different cleavage modes: 1. sequence-specific internal cleavage of RNA. Human immunodeficiency virus type 1 and Moloney murine leukemia virus enzymes prefer to cleave the RNA strand one nucleotide away from the RNA-DNA junction. 2. RNA 5'-end directed cleavage 13-19 nucleotides from the RNA end. 3. DNA 3'-end directed cleavage 15-20 nucleotides away from the primer terminus.

Substrates and products:
- 5' end labeled RNA-DNA heteroduplexe substrates aligned from commercial RNA and DNA oligonucleotides are used; Human immunodeficiency virus type 1 group M subtype B, Human immunodeficiency virus type 1 group M subtype B BH10 [Boyer 2018]
- DNA binding by M-MuLV RT assay using 5'-end labeled 48/36 bp RNA-DNA oligonucleotide duplex, method, overview. RNA-DNA hybrid binding and 5'-end labeled 48/36 bp RNA-DNA oligonucleotide duplex by M-MuLV RT derivatives, overview; Moloney murine leukemia virus [Radzvilavicius 2012]
- RNA-DNA duplex substrate from a 41-mer 5'-labeled 32P-heteropolymeric RNA template kim40R annealed to complementary 32-mer DNA oligomer kim32D; Human immunodeficiency virus 1, Human immunodeficiency virus 1 HXB2 [Xu 2010]
- RNA-DNA substrate; Human immunodeficiency virus 1 [Lu 2010]
- RNA-DNA substrate in a tRNA removal assay, the cleavage patterns for the recombinant HIV-1 reverse transcriptase and mutant p51-G-TCR construct correspond to the release of the 11mer RNA, corresponding with the authentic cleavage identified in vivo. The relative activity of the isolated HIV-1 RNaseH(p51-G-TCR) is comparable to that of the full-length HIV reverse transcriptase; Human immunodeficiency virus 1 [Farias 2011]
- RNA/DNA duplex substrate HTS-1 (RNA 5'-gaucugagccuggagcu-3'-fluorescein annealed to DNA 3'-CTAGACTCGGACCCTCGA-5'-dabsyl) is a high sensitivity duplex that assesses non-specific internal cleavage; Human immunodeficiency virus 1 [Wang 2018a]
- RNA/DNA duplex substrate HTS-1 (RNA 5'-gaucugagccugggagcu-3'-fluorescein annealed to DNA 3'-CTAGACTCGGACCCTCGA-5'-dabsyl) is a high sensitivity duplex assessing non-specific internal cleavage; Human immunodeficiency virus 1 [Wang 2018b, Tang 2019]
- RNA/DNA hybrid duplex substrate; Human immunodeficiency virus 1, Human immunodeficiency virus 1 HXB2 [Su 2010]
- RNase H activity is determined using oligomeric substrates. 5'-Fluorescein-labeled 29 bp RNA/DNA hybrid (R29/D29), 12 bp RNA/RNA duplex (R12/R12), and 12 bp DNA/DNA duplex (D12/D12) are prepared by hybridizing 5'-fluorescein-labeled 29 b RNA (5'-aauagagaaaaagaaaaaagauggcaaag-3'), 12 b RNA (5'-cggagaugacgg-3'), and 12 b DNA (5'-CGGAGAUGACGG-3') with a 1.5 molar equivalent of the complementary DNA; Human immunodeficiency virus 1 [Permanasari 2015]
- RNase H acts at or about 14 to 18 nucleotides from the 5' end of the template, the cleavage site for the RNase H is therefore held at around this distance behind the DNA polymerase activity. For the intact protein, the RNase H and reverse transcriptase activities may work in a coupled or coordinate manner. More than 80% of the residual 5' oligonucleotides remain base paired to the RNA-directed DNA product. Under certain conditions, these short RNAs can act as efficient primers for an associated DNA-directed DNA synthesis in the reverse direction; Human immunodeficiency virus 1 [Fu 1992]
- a 18-nucleotide 3'-fluorescein-labeled RNA is annealed to a complementary 18-nucleotide 5'-dabsyl-labeled DNA. Cleavage of the HIV-1 polypurine tract (PPT) primer is performed with a 29 nt Cy5-labeled RNA (5'-Cy5-UUU UAA AAG AAA AGGGGG G*AC UGG AAG GG-3', where * represents the PPT 3' terminus) hybridized to a 40 nt DNA (5'-ATT AGCCCT TCC AGT CCC CCC TTT TCT TTT AAA AAG TGG C-3'). For cytopathicity assays, HIV-1 virus strain RF is used to infect CEM-SS cells; Human immunodeficiency virus 1, Human immunodeficiency virus 1 RF [Murelli 2016]
- a 5'-32P-labeled AZT-MP chain-terminated RNA/DNA template/primer substrate; Human immunodeficiency virus 1 [Brehm 2008]
- a nick separating an upstream RNA and a downstream RNA annealed to DNA is essentially ignored by RNase H, indicating that the RNA 5' end at a nick is not sufficient to position 5' end-directed cleavages. Cleavage sites that are located close to the 5' end of the downstream RNA are not recognized in the absence of the upstream RNA, and the 5' ends of the shorter upstream RNAs enhance cleavage at these sites. The recognition of an internal cleavage site depends on local sequence features found both upstream and downstream of the cleavage site, designated as the -1/+1 position. Preferred nucleotides have been identified in the flanking sequences spanning positions -11 to +1; Moloney murine leukemia virus [Schultz 2004]
- a nick separating an upstream RNA and a downstream RNA annealed to DNA is essentially ignored by RNase H, indicating that the RNA 5' end at a nick is not sufficient to position 5' end-directed cleavages. Cleavage sites that are located close to the 5' end of the downstream RNA are not recognized in the absence of the upstream RNA, and the 5' ends of the shorter upstream RNAs enhance cleavage at these sites. The recognition of an internal cleavage site depends on local sequence features found both upstream and downstream of the cleavage site, designated as the -1/+1 position. Preferred nucleotides have been identified in the flanking sequences spanning positions -14 to +1; Human immunodeficiency virus 1 [Schultz 2004]
- activities of wild-type and mutant enzymes are determined with the RNA/DNA template-primer R33B/20A, comparison of HIV-1 group O subtype B ESP49 and HIV-1 group M subtype B BH10; Human immunodeficiency virus type 1 group O subtype B, Human immunodeficiency virus type 1 group O subtype B ESP49 [Luczkowiak 2018]
- activity of wild-type enzyme is determined with the RNA/DNA template-primer R33B/20A, comparison of HIV-1 group O subtype B ESP49 and HIV-1 group M subtype B BH10; Human immunodeficiency virus type 1 group M subtype B, Human immunodeficiency virus type 1 group M subtype B BH10 [Luczkowiak 2018]
- cleavage of DNA-RNA and RNA-DNA primer templates; Human immunodeficiency virus 1, Human immunodeficiency virus 1 HXB-2 [Biondi 2010]
- evaluation of activity by enzyme's ability to select and extend the 3' polypurine tract primers into (+) strand DNA. Evaluation via concerted and two-step reactions for (+) strand priming, the latter of which allows discrimination between selection end extension events; product: 3' polypurine tract primer selection appears to represent a specialized form of RNase H activity that is more sensitive to minor structural alterations within this domain; Human Immunodeficiency Virus [Rausch 1997]
- hybrid RNA/DNA 5'-GAUCUGAGCCUGGGAGCU-fluorescin-3' and 5'-dabsyl-AGCTCCCAGGCTCAGATC-3' are used for RNase H activity assays; Human immunodeficiency virus type 1 group M subtype B, Human immunodeficiency virus type 1 group M subtype B BH10 [Corona 2016]
- interdependence of the polymerase and RNase H activities of HIV-1 reverse transcription during viral DNA synthesis; Human immunodeficiency virus 1 [Julias 2002]
- no substrate: single-stranded RNA or the DNA component of DNA-RNA hybrids. Products consist primarily of monomers, dimers, and trimers with 3'-OH groups; Human Immunodeficiency Virus [Starnes 1989]
- study on specificity of RNase H cleavage by use of synthetic DNA-RNA hybrids based on the same 81-base RNA template. First series of RNase H substrates is prepared with complementary DNA oligonucleotides of different lengths, ranging from 6 to 20 nucleotides, all of which share a common 5' end and are successively shorter at their 3' ends. The second series of oligonucleotides has a common 3' end but shorter 5' ends. The DNA oligonucleotides in the third series are all 20 bases long but have non-complementary stretches at either the 5' end, 3' end, or both ends. Enzyme cleaves fairly efficiently if the duplex region is at least eight bases long, but not if it is shorter. Although enzyme requires the substrate to have a region of RNA-DNA duplex, Moloney murine leukemia virus RT can cleave RNA outside the region that is part of the RNA-DNA duplex. The polymerase domain of HIV-1 RT uses certain mismatched segments of RNA-DNA to position the enzyme for RNase H cleavage. A mismatched region near the RNase H domain can interfere with RNase H cleavage, cleavage is usually but not always more efficient if the mismatched segment is deleted; Human immunodeficiency virus 1 [Gao 1999]
- study on specificity of RNase H cleavage by use of synthetic DNA-RNA hybrids based on the same 81-base RNA template. First series of RNase H substrates is prepared with complementary DNA oligonucleotides of different lengths, ranging from 6 to 20 nucleotides, all of which share a common 5' end and are successively shorter at their 3' ends. The second series of oligonucleotides has a common 3' end but shorter 5' ends. The DNA oligonucleotides in the third series are all 20 bases long but have non-complementary stretches at either the 5' end, 3' end, or both ends. Enzyme cleaves fairly efficiently if the duplex region is at least eight bases long, but not if it is shorter. Although enzyme requires the substrate to have a region of RNA-DNA duplex, Moloney murine leukemia virus RT can cleave RNA outside the region that is part of the RNA-DNA duplex. The polymerase domain of Moloney murine leukemia virus RT does not use the same mismatched segments to define the position for RNase H cleavage; Moloney murine leukemia virus [Gao 1999]
- substrate heteropolymeric 90-nt 5' end-labeled RNA template-annealed to a 36-nt DNA primer is cleaved by wild-type p66/p51 RT precisely at the RNA/DNA junction to liberate a 20-nt (+) strand DNA; Human immunodeficiency virus 1 [Ghosh 1997]
- substrate is 18-nucleotide 3'-fluourescein-labeled RNA annealed to a complementary 18-nucleotide 5'-dabsyl-labeled DNA; Human immunodeficiency virus 1 [Chung 2011]
- substrate is a 3H-UTP-labeled RNA: RNA-DNA hybrid, synthesis, overview; Moloney murine leukemia virus [Kumar 2010]
- substrates consist of SP6 runoff transcripts from a portion of the gag region of the HIV-1 genome hybridized to complementary single-stranded DNA from either an M 13 subclone or a phagemid transcription vector subclone. The corresponding hybrids are fully base-paired; product: products formed from the fully complementary hybrid consist of a nonuniform distribution of oligonucleotides ranging in size from 4 to 15 nt; Human immunodeficiency virus 1 [Mizrahi 1989]
- substrates consist of SP6 runoff transcripts from a portion of the gag region of the HIV-1 genome hybridized to complementary single-stranded DNA from either an M 13 subclone or a phagemid transcription vector subclone. The corresponding hybrids carry a 5'-mismatch of seven nucleotides; product: products are a few prominent intermediates of 24-42 nt in size with relatively little accumulation of larger products; Human immunodeficiency virus 1 [Mizrahi 1989]
- the HIV polymerase and RNase H active sites are separated by a distance equivalent to the length of a 15-nucleotide RNA-DNA heteroduplex; Human Immunodeficiency Virus [Furfine 1991]
- the active site of the RNase H function contains four acidic residues, D443, E478, D498, and D549, that likely coordinate two divalent metal ions that are essential for catalysis; Moloney murine leukemia virus [Billamboz 2011b]
- the recognition and precise cleavage of the polypurine tract of the human immunodeficiency virus type 1 is an essential step in HIV-1 reverse transcription. Mutations at positions 2 and 5 of the 3'-end of the polypurine tract do significantly alter the cleavage specificity at the polypurine tract/U3 junction. The structure of the polypurine tract primer, rather than the base-specific contacts between the polypurine tract and HIV-1 RT, are the primary determinants of RNase H cleavage specificity at the polypurine tract/U3 junction; Human immunodeficiency virus 1 [Jones 2007]
- the selection of 5' end-directed cleavage sites by retroviral RNases H results from a combination of nucleotide sequence, permissible distance, and accessibility to the RNA 5' end. Enzyme strongly prefers A or U at the +1 position and C or G at the -2 position, and A is disfavored at the -4 position. 5' End-directed cleavages occur when sites are positioned between the 13th and 20th nucleotides from the RNA 5' end. The extent of 5' end-directed cleavages observed in substrates containing a free recessed RNA 5' end is most comparable to substrates with a gap of 2 or 3 bases between the upstream and downstream RNAs; Human immunodeficiency virus 1 [Schultz 2006]
- the selection of 5' end-directed cleavage sites by retroviral RNases H results from a combination of nucleotide sequence, permissible distance, and accessibility to the RNA 5' end. Enzyme strongly prefers A or U at the +1 position and C or G at the -2 position. 5' End-directed cleavages occurr when sites are positioned between the 13th and 20th nucleotides from the RNA 5' end. The extent of 5' end-directed cleavages observed in substrates containing a free recessed RNA 5' end is most comparable to substrates with a gap of 2 or 3 bases between the upstream and downstream RNAs; Moloney murine leukemia virus [Schultz 2006]
- the tC5U-p12 hybrid is used as reaction substrate the RNase H activity; Human immunodeficiency virus 1 [Esposito 2011]
- usage of DNA/RNA hybrid substrates for enzyme activity assay. The isolated RNH domain of reverse transcriptase (RT), folded by itself, is not catalytically active, due to lack of the substrate handle region, but exhibits a native-like protein fold; Human immunodeficiency virus type 1 group M subtype B, Human immunodeficiency virus type 1 group M subtype B BH10 [Oda 2019]
- usage of DNA/RNA hybrid substrates for enzyme activity assay. The majority of species represent the active form of RTx02DNA/RNA complexes that can perform both activities simultaneously. Efficient RNase H cleavage required at least four ribonucleotides downstream of the cutting site; Human immunodeficiency virus 1 [Li 2016]
- when the RNA/DNA hybrid is immobilized at the polymerase active site, RNase H cleavage occurs, experimentally verifying that the substrate can simultaneously interact with both active sites, analysis of the mechanism of the coordination of the two activities. Cross-linking of HIV-1 RT with RNA/DNA hybrids, inhibition of complex formation by salt and heparin. Purified HIV-1 RT D186C, M184C and Q258C variants are tethered to appropriately modified CL3 substrates, and RNase H activity within the cross-linked complexes is determined, overview; Human immunodeficiency virus 1 [Figiel 2017]
- 5'-end-labeled 267 nt-long RNA annealed to 20 nt-long synthetic DNA + H2O -> ?; Human immunodeficiency virus 1 [Sevilya 2003]
- 5'-rGrGrGrCrGrArArUrUrCrGrArGrCrUrCrGrGrUrArCrCrC-dGdGdGdGdAdTdCdCdTdCdTdAdG-3'/3'-dTdCdGdAdGdCdCdAdTdGdGdG-dCdCdCdCdTdAdGdGdAdGdTdC-5' + H2O -> 5'-rGrGrGrCrGrArArUrUrCrGrArGrCrUrCrGrGrUrArCrCrC/dGdGdGdGdAdTdCdCdTdCdTdAdG-3' + 3'-dTdCdGdAdGdCdCdAdTdGdGdG/dCdCdCdCdTdAdGdGdAdGdTdC-5' (model substrate, designed to be structurally similar to the DNA-extended tRNA created by initiation of minus-strand DNA synthesis during retroviral replication, contains sequences from the HIV genome and sequences unrelated to the HIV viral genome; product: hydrolysis of the phosphodiester bond at the DNA-RNA junction); Avian myeloblastosis virus [Furfine 1991]
- 5'-rGrGrGrUrCrCrCrUrGrUrUrCrGrGrGrCrGrCrCrA-dCdTdGdCdTdAdGdAdGdAdTdTdTdTdT-3'/3'-dGdAdCdAdAdGdCdCdCdGdCdGdGdT-dGdAdCdGdAdTdCdTdCdTdAdAdAdAdA-5' + H2O -> 5'-rGrGrGrUrCrCrCrUrGrUrUrCrGrGrGrCrGrCrCrA/dCdTdGdCdTdAdGdAdGdAdTdTdTdTdT-3' + 3'-dGdAdCdAdAdGdCdCdCdGdCdGdGdT/dGdAdCdGdAdTdCdTdCdTdAdAdAdAdA-5' (model substrate containing sequences from the HIV genome, designed to be structurally similar to the DNA-extended tRNA created by initiation of minus-strand DNA synthesis during retroviral replication. The DNA-extended RNA was a template and was annealed to a DNA oligonucleotide that primed reverse transcription of the RNA in the template; product: hydrolysis of the phosphodiester bond at the DNA-RNA junction); Avian myeloblastosis virus [Furfine 1991]
- 5-rGrGrGrCrGrArArUrUrCrGrArGrCrUrCrGrGrUrArCrCrC-dGdGdGdGdAdTdCdCdTdCdTdAdG-3 + 3-dTdCdGdAdGdCdCdAdTdGdGdG-dCdCdCdCdTdAdGdGdAdGdTdC-5' + H2O -> ? (model substrate, designed to be structurally similar to the DNA-extended tRNA created by initiation of minus-strand DNA synthesis during retroviral replication, contains sequences from the HIV genome and sequences unrelated to the HIV viral genome; product: hydrolysis of the substrate to leave a single ribonucleotide 5-phosphate at the 5-terminus of the model DNA genome); Moloney murine leukemia virus, Human Immunodeficiency Virus [Furfine 1991]
- 5-rGrGrGrUrCrCrCrUrGrUrUrCrGrGrGrCrGrCrCrA-dCdTdGdCdTdAdGdAdGdAdTdTdTdTdT-3 + 3-dGdAdCdAdAdGdCdCdCdGdCdGdGdT-dGdAdCdGdAdTdCdTdCdTdAdAdAdAdA-5 + H2O -> ? (model substrate containing sequences from the HIV genome, designed to be structurally similar to the DNA-extended tRNA created by initiation of minus-strand DNA synthesis during retroviral replication. The DNA-extended RNA is a template and is annealed to a DNA oligonucleotide that primed reverse transcription of the RNA in the template; product: hydrolysis of the substrate to leave a single ribonucleotide 5-phosphate at the 5-terminus of the model DNA genome); Moloney murine leukemia virus [Furfine 1991]
- 5-rGrGrGrUrCrCrCrUrGrUrUrCrGrGrGrCrGrCrCrA-dCdTdGdCdTdAdGdAdGdAdTdTdTdTdT-3 + 3-dGdAdCdAdAdGdCdCdCdGdCdGdGdT-dGdAdCdGdAdTdCdTdCdTdAdAdAdAdA-5 + H2O -> ? (model substrate containing sequences from the HIV genome, designed to be structurally similar to the DNA-extended tRNA created by initiation of minus-strand DNA synthesis during retroviral replication. The DNA-extended RNA was a template and was annealed to a DNA oligonucleotide that primed reverse transcription of the RNA in the template; product: hydrolysis of the substrate to leave a single ribonucleotide 5'-phosphate at the 5'-terminus of the model DNA genome); Human Immunodeficiency Virus [Furfine 1991]
- conserved residues in the connection subdomain and C-terminal ribonuclease H, RNase H, domain of HIV-1 RT contact the nascent DNA primer and modulate the trajectory of the template relative to the RNase H catalytic center. Within the RNase H domain, these residues include Thr473, Glu475, Lys476, Tyr501, and Ile505, while His539 and Asn474 interact with the scissile phosphate of the RNA template,m substrate recognition and binding, overview; products: (not stated); Human immunodeficiency virus 1 [Rausch 2002]
- DNA-RNA/DNA hybrid + H2O -> ?; Human immunodeficiency virus 1 [Beilhartz 2014]
- HIV RNase H cleaves viral RNA at multiple stages of reverse transcription with at least three distinct modes: random internal cleavages, DNA 3' end-directed and polymerase dependent cleavages, and RNA 5' end-directed cleavages. A biochemical assay uses the HTS-1 RNA/DNA substrate to specifically probe random internal cleavage, which is believed to be the dominant mode of RNA cutting; products: (not stated); Human immunodeficiency virus 1 [Kankanala 2017]
- HTS-1 + H2O -> ? (RNA/DNA duplex substrate HTS-1 (RNA 5'-gaucugagccuggagcu-3'-fluorescein annealed to DNA 3'-CTAGACTCGGACCCTCGA-5'-dabsyl) is a high sensitivity duplex that assesses non-specific internal cleavage); Human immunodeficiency virus 1 [Tang 2016]
- HTS-2 + H2O -> ? (HTS-2 (RNA 5'-cugguuagaccagaucugagccugggagcu-3'-fluorescein annealed to DNA 3'-GGTCTAGACTCGGACCCTCGA-5'-dabsyl) provides a duplex with a recessed DNA 3'-terminus and measures 3'-DNA directed or polymerase directed RNase H cleavage); Human immunodeficiency virus 1 [Tang 2016]
- HTS-3 + H2O -> ? (HTS-3 (RNA 5'-accagaucugagccugggagcu-3'-fluorescein annealed to DNA 3'-GACCAATCTGGTCTAGACTCGGACCCTCGA-5'-dabsyl) measures 5'-RNA-directed RNase H cleavage); Human immunodeficiency virus 1 [Tang 2016]
- poly(A)+ mRNA primed with oligo(dT) + H2O -> double-stranded DNA copies between 1.3 and 9.9 kilobases in length + ? (multifunctional enzyme containing RNase H and reverse transcriptase activity); Moloney murine leukemia virus [Roth 1985]
- poly(dC)-poly(rG) + H2O -> ?; Human Immunodeficiency Virus [Starnes 1989]
- poly(dT)-poly(rA) + H2O -> ? (substrate poly(dC)-poly(rG) is markedly preferred over substrate poly(dT)-poly(rA)); Human Immunodeficiency Virus [Starnes 1989]
- poly(rA)/oligo(dT) + H2O -> ? (synthetic hybrid); Human immunodeficiency virus 1 [Cirino 1993]
- poly(rA)n-poly(dT)n + H2O -> ?; Human immunodeficiency virus 1 [Sevilya 2003]
- poly(rG)/poly(dC) + H2O -> ?; Moloney murine leukemia virus, Human immunodeficiency virus 1 [Allen 1996]
- RNA-DNA hybrid + H2O -> ?; Human immunodeficiency virus 1 [Muchiri 2013, Costi 2014, Das 2014]
- RNA-DNA hybrid + H2O -> ? (5'-GTTTTCTTTTCCCCCCTGAC-3'-fluorescein/5'-CAAAAGAAAAGGGGGGACUG-3'-dabcyl); Human immunodeficiency virus 1 [Corona 2014]
- RNA-DNA hybrid containing the polypurine tract + H2O -> ? (extension of the polypurine tract primer by at least 2 nucleotides is sufficient for recognition and correct cleavage by RNase H at the RNA-DNA junction to remove the primer. Primer removal occurs by cleavage one nucleotide away from the RNA-DNA junction. The same polypurine tract specificity determinants responsible for generation of the polypurine tract primer also direct polypurine tract primer removal. Once the primer has been extended and removed from the nascent plus-strand DNA, reinitiation at the resulting plus-strand primer terminus does not occur); Moloney murine leukemia virus [Schultz 2000]
- RNA/DNA duplex substrate HTS-1 (RNA 5'-gaucugagccuggagcu-3'-fluorescein annealed to DNA 3'-CTAGACTCGGACCCTCGA-5'-dabsyl) is a high sensitivity duplex that assesses non-specific internal cleavage; products: (not stated); Human immunodeficiency virus 1 [Kankanala 2017]
- RNA:DNA hybrid + H2O -> AMP + ?; Moloney murine leukemia virus [Roth 1985]

Enzyme: EC 3.1.26.13: retroviral ribonuclease H.

References:
[Roth 1985] Roth, M.J.; Tanese, N.; Goff, S.P. Purification and characterization of murine retroviral reverse transcriptase expressed in Escherichia coli (1985), J. Biol. Chem., 260, 9326-9335.
[Rausch 2002] Rausch, J.W.; Lener, D.; Miller, J.T.; Julias, J.G.; Hughes, S.H.; Le Grice, S.F.J. Altering the RNase H primer grip of human immunodeficiency virus reverse transcriptase modifies cleavage specificity (2002), Biochemistry, 41, 4856-4865.
[Sevilya 2003] Sevilya, Z.; Loya, S.; Duvshani, A.; Adir, N.; Hizi, A. Mutagenesis of cysteine 280 of the reverse transcriptase of human immunodeficiency virus type-1: The effects on the ribonuclease H activity (2003), J. Mol. Biol., 327, 19-30.
[Schultz 2006] Schultz, S.J.; Zhang, M.; Champoux, J.J. Sequence, distance, and accessibility are determinants of 5'-end-directed cleavages by retroviral RNases H (2006), J. Biol. Chem., 281, 1943-1955.
[Schultz 2004] Schultz, S.J.; Zhang, M.; Champoux, J.J. Recognition of internal cleavage sites by retroviral RNases H (2004), J. Mol. Biol., 344, 635-652.
[Brehm 2008] Brehm, J.H.; Mellors, J.W.; Sluis-Cremer, N. Mechanism by which a glutamine to leucine substitution at residue 509 in the ribonuclease H domain of HIV-1 reverse transcriptase confers zidovudine resistance (2008), Biochemistry, 47, 14020-14027.
[Allen 1996] Allen, S.; Krawczyk, S.; McGee, L.; Bischofberger, N.; Mulato, A.; Cherrington, J. Inhibition of HIV-1 RNase H activity by nucleotide dimers and monomers (1996), Antiviral Chem. Chemother., 7, 37-45.
[Mizrahi 1989] Mizrahi, V. Analysis of the ribonuclease H activity of HIV-1 reverse transcriptase using RNA-DNA hybrid substrates derived from the gag region of HIV-1 (1989), Biochemistry, 28, 9088-9094.
[Furfine 1991] Furfine, E.S.; Reardon, J.E. Human immunodeficiency virus reverse transcriptase ribonuclease H: specificity of tRNA(Lys3)-primer excision (1991), Biochemistry, 30, 7041-7046.
[Ghosh 1997] Ghosh, M.; Williams, J.; Powell, M.D.; Levin, J.G.; Le Grice, S.F. Mutating a conserved motif of the HIV-1 reverse transcriptase palm subdomain alters primer utilization (1997), Biochemistry, 36, 5758-5768.
[Starnes 1989] Starnes, M.; Cheng, Y. Human immunodeficiency virus reverse transcriptase-associated RNase H activity (1989), J. Biol. Chem., 264, 7073-7077.
[Cirino 1993] Cirino, N.M.; Kalayjian, R.C.; Jentoft, J.E.; Le Grice, S.F. Fluorimetric analysis of recombinant p15 HIV-1 ribonuclease H (1993), J. Biol. Chem., 268, 14743-14749.
[Rausch 1997] Rausch, J.W.; Le Grice, S.F.J. Substituting a conserved residue of ribonuclease H domain alters substrate hydrolysis by retroviral reverse transcriptase (1997), J. Biol. Chem., 272, 8602-8610.
[Schultz 2000] Schultz, S.J.; Zhang, M.; Kelleher, C.D.; Champoux, J.J. Analysis of plus-strand primer selection, removal, and reutilization by retroviral reverse transcriptases (2000), J. Biol. Chem., 275, 32299-32309.
[Gao 1999] Gao, H.; Sarafianos, S.; Arnold, E.; Hughes, S. Similarities and differences in the RNase H activities of human immunodeficiency virus type 1 reverse transcriptase and Moloney murine leukemia virus reverse transcriptase (1999), J. Mol. Biol., 294, 1097-1113.
[Fu 1992] Fu, T.; Taylor, J. When retroviral reverse transcriptases reach the end of their RNA templates (1992), J. Virol., 66, 4271-4278.
[Julias 2002] Julias, J.; McWilliams, M.; Sarafianos, S.; Arnold, E.; Hughes, S. Mutations in the RNase H domain of HIV-1 reverse transcriptase affect the initiation of DNA synthesis and the specificity of RNase H cleavage in vivo (2002), Proc. Natl. Acad. Sci. USA, 99, 9515-9520.
[Jones 2007] Jones, F.D.; Hughes, S.H. In vitro analysis of the effects of mutations in the G-tract of the human immunodeficiency virus type 1 polypurine tract on RNase H cleavage specificity (2007), Virology, 360, 341-349.
[Xu 2010] Xu, H.; Quan, Y.; Schader, S.; Oliveira, M.; Bar-Magen, T.; Wainberg, M. The M230L nonnucleoside reverse transcriptase inhibitor resistance mutation in HIV-1 reverse transcriptase impairs enzymatic function and viral replicative capacity (2010), Antimicrob. Agents Chemother., 54, 2401-2408.
[Farias 2011] Farias, R.V.; Vargas, D.A.; Castillo, A.E.; Valenzuela, B.; Cote, M.L.; Roth, M.J.; Leon, O. Expression of an Mg2+-dependent HIV-1 RNase H construct for drug screening (2011), Antimicrob. Agents Chemother., 55, 4735-4741.
[Kumar 2010] Kumar, A. Binding of dumbbell oligonucleotides to MoMuLV reverse transcriptase: inhibitory properties of RNase H activity (2010), E-J. Chem., 7, 701-708.
[Esposito 2011] Esposito, F.; Kharlamova, T.; Distinto, S.; Zinzula, L.; Cheng, Y.C.; Dutschman, G.; Floris, G.; Markt, P.; Corona, A.; Tramontano, E. Alizarine derivatives as new dual inhibitors of the HIV-1 reverse transcriptase-associated DNA polymerase and RNase H activities effective also on the RNase H activity of non-nucleoside resistant reverse transcriptases (2011), FEBS J., 278, 1444-1457.
[Biondi 2010] Biondi, M.J.; Beilhartz, G.L.; McCormick, S.; Goette, M. N348I in HIV-1 reverse transcriptase can counteract the nevirapine-mediated bias toward RNase H cleavage during plus-strand initiation (2010), J. Biol. Chem., 285, 26966-26975.
[Billamboz 2011b] Billamboz, M.; Bailly, F.; Lion, C.; Touati, N.; Vezin, H.; Calmels, C.; Andreola, M.; Christ, F.; Debyser, Z.; Cotelle, P. Magnesium chelating 2-hydroxyisoquinoline-1,3(2H, 4H)-diones, as inhibitors of HIV-1 integrase and/or the HIV-1 reverse transcriptase ribonuclease H domain: Discovery of a novel selective inhibitor of the ribonuclease H function (2011), J. Med. Chem., 54, 1812-1824.
[Chung 2011] Chung, S.; Himmel, D.; Jiang, J.; Wojtak, K.; Bauman, J.; Rausch, J.; Wilson, J.; Beutler, J.; Thomas, C.; Arnold, E.; Le Grice, S. Synthesis, activity, and structural analysis of novel alpha-hydroxytropolone inhibitors of human immunodeficiency virus reverse transcriptase-associated ribonuclease H (2011), J. Med. Chem., 54, 4462-4473.
[Su 2010] Su, H.P.; Yan, Y.; Prasad, G.S.; Smith, R.F.; Daniels, C.L.; Abeywickrema, P.D.; Reid, J.C.; Loughran, H.M.; Kornienko, M.; Sharma, S.; Grobler, J.A.; Xu, B.; Sardana, V.; Allison, T.J.; Williams, P.D.; Darke, P.L.; Hazuda, D.J.; Munshi, S. Structural basis for the inhibition of RNase H activity of HIV-1 reverse transcriptase by RNase H active site-directed inhibitors (2010), J. Virol., 84, 7625-7633.
[Radzvilavicius 2012] Radzvilavicius, T.; Lagunavicius, A. Selective inactivation of M-MuLV RT RNase H activity by site-directed PEGylation: an improved ability to synthesize long cDNA molecules (2012), New Biotechnol., 29, 285-292.
[Lu 2010] Lu, M.; Ngo, W.; Mei, Y.; Munshi, V.; Burlein, C.; Loughran, M.; Williams, P.; Hazuda, D.; Miller, M.; Grobler, J.; Diamond, T.; Lai, M. Purification of untagged HIV-1 reverse transcriptase by affinity chromatography (2010), Protein Expr. Purif., 71, 231-239.
[Corona 2014] Corona, A.; Di Leva, F.S.; Thierry, S.; Pescatori, L.; Cuzzucoli Crucitti, G.; Subra, F.; Delelis, O.; Esposito, F.; Rigogliuso, G.; Costi, R.; Cosconati, S.; Novellino, E.; Di Santo, R.; Tramontano, E. Identification of highly conserved residues involved in inhibition of HIV-1 RNase H function by diketo acid derivatives (2014), Antimicrob. Agents Chemother., 58, 6101-6110.
[Muchiri 2013] Muchiri, J.M.; Li, D.; Dykes, C.; Bambara, R.A. Efavirenz stimulates HIV-1 reverse transcriptase RNase H activity by a mechanism involving increased substrate binding and secondary cleavage activity (2013), Biochemistry, 52, 4981-4990.
[Beilhartz 2014] Beilhartz, G.L.; Ngure, M.; Johns, B.A.; DeAnda, F.; Gerondelis, P.; Goette, M. Inhibition of the ribonuclease H activity of HIV-1 reverse transcriptase by GSK5750 correlates with slow enzyme-inhibitor dissociation (2014), J. Biol. Chem., 289, 16270-16277.
[Costi 2014] Costi, R.; Metifiot, M.; Chung, S.; Cuzzucoli Crucitti, G.; Maddali, K.; Pescatori, L.; Messore, A.; Madia, V.N.; Pupo, G.; Scipione, L.; Tortorella, S.; Di Leva, F.S.; Cosconati, S.; Marinelli, L.; Novellino, E.; Le Grice, S.F.; Corona, A.; Pommier, Y.; Marchand, C.; Di Santo, R. Basic quinolinonyl diketo acid derivatives as inhibitors of HIV integrase and their activity against RNase H function of reverse transcriptase (2014), J. Med. Chem., 57, 3223-3234.
[Das 2014] Das, K.; Martinez, S.E.; Bandwar, R.P.; Arnold, E. Structures of HIV-1 RT-RNA/DNA ternary complexes with dATP and nevirapine reveal conformational flexibility of RNA/DNA: insights into requirements for RNase H cleavage (2014), Nucleic Acids Res., 42, 8125-8137.
[Corona 2016] Corona, A.; Desantis, J.; Massari, S.; Distinto, S.; Masaoka, T.; Sabatini, S.; Esposito, F.; Manfroni, G.; Maccioni, E.; Cecchetti, V.; Pannecouque, C.; Le Grice, S.; Tramontano, E.; Tabarrini, O. Studies on cycloheptathiophene-3-carboxamide derivatives as allosteric HIV-1 ribonuclease H inhibitors (2016), ChemMedChem, 11, 1709-1720 .
[Kankanala 2017] Kankanala, J.; Kirby, K.A.; Huber, A.D.; Casey, M.C.; Wilson, D.J.; Sarafianos, S.G.; Wang, Z. Design, synthesis and biological evaluations of N-hydroxy thienopyrimidine-2,4-diones as inhibitors of HIV reverse transcriptase-associated RNase H (2017), Eur. J. Med. Chem., 141, 149-161 .
[Wang 2018a] Wang, L.; Tang, J.; Huber, A.D.; Casey, M.C.; Kirby, K.A.; Wilson, D.J.; Kankanala, J.; Xie, J.; Parniak, M.A.; Sarafianos, S.G.; Wang, Z. 6-Arylthio-3-hydroxypyrimidine-2,4-diones potently inhibited HIV reverse transcriptase-associated RNase H with antiviral activity (2018), Eur. J. Med. Chem., 156, 652-665 .
[Wang 2018b] Wang, L.; Tang, J.; Huber, A.D.; Casey, M.C.; Kirby, K.A.; Wilson, D.J.; Kankanala, J.; Parniak, M.A.; Sarafianos, S.G.; Wang, Z. 6-Biphenylmethyl-3-hydroxypyrimidine-2,4-diones potently and selectively inhibited HIV reverse transcriptase-associated RNase H (2018), Eur. J. Med. Chem., 156, 680-691 .
[Tang 2019] Tang, J.; Do, H.T.; Huber, A.D.; Casey, M.C.; Kirby, K.A.; Wilson, D.J.; Kankanala, J.; Parniak, M.A.; Sarafianos, S.G.; Wang, Z. Pharmacophore-based design of novel 3-hydroxypyrimidine-2,4-dione subtypes as inhibitors of HIV reverse transcriptase-associated RNase H tolerance of a nonflexible linker (2019), Eur. J. Med. Chem., 166, 390-399 .
[Li 2016] Li, A.; Li, J.; Johnson, K.A. HIV-1 reverse transcriptase polymerase and RNase H (ribonuclease H) active sites work simultaneously and independently (2016), J. Biol. Chem., 291, 26566-26585 .
[Luczkowiak 2018] Luczkowiak, J.; Matamoros, T.; Menendez-Arias, L. Template-primer binding affinity and RNase H cleavage specificity contribute to the strand transfer efficiency of HIV-1 reverse transcriptase (2018), J. Biol. Chem., 293, 13351-13363 .
[Tang 2016] Tang, J.; Liu, F.; Nagy, E.; Miller, L.; Kirby, K.A.; Wilson, D.J.; Wu, B.; Sarafianos, S.G.; Parniak, M.A.; Wang, Z. 3-Hydroxypyrimidine-2,4-diones as selective active site inhibitors of HIV reverse transcriptase-associated RNase H design, synthesis, and biochemical evaluations (2016), J. Med. Chem., 59, 2648-2659 .
[Oda 2019] Oda, M.; Xi, Z.; Inaba, S.; Slack, R.; Ishima, R. Binding thermodynamics of metal ions to HIV-1 ribonuclease H domain (2019), J. Therm. Anal. Calorim., 135, 2647-2653 .
[Boyer 2018] Boyer, P.L.; Smith, S.J.; Zhao, X.Z.; Das, K.; Gruber, K.; Arnold, E.; Burke, T.R.; Hughes, S.H. Developing and evaluating inhibitors against the RNase H active site of HIV-1 reverse transcriptase (2018), J. Virol., 92, e02203-17 .
[Murelli 2016] Murelli, R.P.; D'Erasmo, M.P.; Hirsch, D.R.; Meck, C.; Masaoka, T.; Wilson, J.A.; Zhang, B.; Pal, R.K.; Gallicchio, E.; Beutler, J.A.; Le Grice, S.F. Synthetic alpha-hydroxytropolones as inhibitors of HIV reverse transcriptase ribonuclease H activity (2016), MedChemComm, 7, 1783-1788 .
[Permanasari 2015] Permanasari, E.D.; Yasukawa, K.; Kanaya, S. Enzymatic activities of RNase H domains of HIV-1 reverse transcriptase with substrate binding domains of bacterial RNases H1 and H2 (2015), Mol. Biotechnol., 57, 526-538 .
[Figiel 2017] Figiel, M.; Krepl, M.; Poznanski, J.; Golab, A.; Sponer, J.; Nowotny, M. Coordination between the polymerase and RNase H activity of HIV-1 reverse transcriptase (2017), Nucleic Acids Res., 45, 3341-3352 .